1,2-di-(9Z-octadecenoyl)-glycerol + (9Z)-octadecenoate + H(+) = 1,2,3-tri-(9Z-octadecenoyl)-glycerol + H2O
Rhea reaction RHEA:38379

Left side:
- 1,2-di-(9Z-octadecenoyl)-glycerol [1,2-dioleoylglycerol]: CHEBI:52323; formula C39H72O5, charge 0; SMILES CCCCCCCC/C=C\CCCCCCCC(=O)OCC(CO)OC(=O)CCCCCCC/C=C\CCCCCCCC
- (9Z)-octadecenoate [oleate]: CHEBI:30823; formula C18H33O2, charge -1; SMILES CCCCCCCC/C=C\CCCCCCCC(=O)[O-]
- H(+) [hydron]: CHEBI:15378; formula H, charge 1; SMILES [H+]
Right side:
- 1,2,3-tri-(9Z-octadecenoyl)-glycerol [triolein]: CHEBI:53753; formula C57H104O6, charge 0; SMILES CCCCCCCC/C=C\CCCCCCCC(=O)OCC(COC(=O)CCCCCCC/C=C\CCCCCCCC)OC(=O)CCCCCCC/C=C\CCCCCCCC
- H2O [water]: CHEBI:15377; formula H2O, charge 0; SMILES O
Reaction SMILES (left to right): CCCCCCCC/C=C\CCCCCCCC(=O)OCC(CO)OC(=O)CCCCCCC/C=C\CCCCCCCC.CCCCCCCC/C=C\CCCCCCCC(=O)[O-].[H+]>>CCCCCCCC/C=C\CCCCCCCC(=O)OCC(COC(=O)CCCCCCC/C=C\CCCCCCCC)OC(=O)CCCCCCC/C=C\CCCCCCCC.[H]O[H]
Status: approved, chemically balanced.
Gene Ontology function: GO:0004806 triacylglycerol lipase activity
Specific form of: a triacylglycerol + H2O = a 1,2-diacylglycerol + a fatty acid + H(+) (RHEA:35667); 1,2,3-tri-(9Z-octadecenoyl)-glycerol + H2O = di-(9Z)-octadecenoylglycerol + (9Z)-octadecenoate + H(+) (RHEA:38575)
General form of 1 reaction(s):
- 1,2,3-tri-(9Z-octadecenoyl)-glycerol + H2O = 1,2-di-(9Z-octadecenoyl)-sn-glycerol + (9Z)-octadecenoate + H(+) (RHEA:39931)

Enzymes curated in Swiss-Prot (23 proteins, 11 organisms):
- Arabidopsis thaliana (Mouse-ear cress): OBL1, Triacylglycerol lipase OBL1 (F4JFU8; physiological direction right-to-left; experimental; PMID:29178188)
- Homo sapiens (Human): DGAT1, Diacylglycerol O-acyltransferase 1 (O75907; physiological direction left-to-right; experimental; PMID:28420705); LIPA, Lysosomal acid lipase/cholesteryl ester hydrolase (P38571; physiological direction right-to-left; experimental; PMID:7204383, PMID:15269241, PMID:8112342); PNPLA4, Patatin-like phospholipase domain-containing protein 4 (P41247; physiological direction right-to-left; experimental; PMID:15955102, PMID:17603008); LIPE, Hormone-sensitive lipase (Q05469; physiological direction right-to-left; experimental; PMID:19800417); PNPLA2, Patatin-like phospholipase domain-containing protein 2 (Q96AD5; physiological direction right-to-left; experimental; PMID:17603008, PMID:15550674)
- Nicotiana tabacum (Common tobacco): OBL1, Triacylglycerol lipase OBL1 (A0A1S3ZP85; physiological direction right-to-left; experimental; PMID:29178188)
- Rattus norvegicus (Rat): Pnpla2, Patatin-like phospholipase domain-containing protein 2 (P0C548; physiological direction right-to-left; by similarity); Lipe, Hormone-sensitive lipase (P15304; physiological direction right-to-left; experimental; PMID:6643478); Lipa, Lysosomal acid lipase/cholesteryl ester hydrolase (Q64194; physiological direction right-to-left; by similarity); Dgat1, Diacylglycerol O-acyltransferase 1 (Q9ERM3; physiological direction left-to-right; by similarity)
- Bos taurus (Bovine): LIPE, Hormone-sensitive lipase (P16386; physiological direction right-to-left; by similarity); PNPLA2, Patatin-like phospholipase domain-containing protein 2 (Q2KI18; physiological direction right-to-left; by similarity); DGAT1, Diacylglycerol O-acyltransferase 1 (Q8MK44; physiological direction left-to-right; by similarity)
- Chlorocebus aethiops (Green monkey) (Cercopithecus aethiops): DGAT1, Diacylglycerol O-acyltransferase 1 (Q9GMF1; physiological direction left-to-right; by similarity)
- Dictyostelium discoideum (Social amoeba): dgat1, Diacylglycerol O-acyltransferase 1 (Q55BH9; physiological direction left-to-right; by similarity)
- Ictidomys tridecemlineatus (Thirteen-lined ground squirrel) (Spermophilus tridecemlineatus): LIPE, Hormone-sensitive lipase (Q9R101; physiological direction right-to-left; by similarity)
- Macaca fascicularis (Crab-eating macaque) (Cynomolgus monkey): LIPA, Lysosomal acid lipase/cholesteryl ester hydrolase (Q4R4S5; physiological direction right-to-left; by similarity)
- Mus musculus (Mouse): Lipe, Hormone-sensitive lipase (P54310; physiological direction right-to-left; by similarity); Pnpla2, Patatin-like phospholipase domain-containing protein 2 (Q8BJ56; physiological direction right-to-left; by similarity); Lipa, Lysosomal acid lipase/cholesteryl ester hydrolase (Q9Z0M5; physiological direction right-to-left; by similarity); Dgat1, Diacylglycerol O-acyltransferase 1 (Q9Z2A7; physiological direction left-to-right; by similarity)
- Sus scrofa (Pig): LIPE, Hormone-sensitive lipase (Q68J42; physiological direction right-to-left; by similarity)

Literature: PMID:15955102, PMID:28420705, PMID:29178188, PMID:7204383, PMID:6643478, PMID:19800417, PMID:15364929
